IMP biosynthesis via salvage pathway in Mycobacterium tuberculosis (strain ATCC 25618 / H37Rv)

Class: Purine metabolism

Member: GMP reductase, gene guaB1 (Rv1843c), UniProt P9WKI3, EC 1.7.1.7
  GMP + NADPH + 2 H(+) => IMP + NH4(+) + NADP(+) [RHEA:17185] PMID:35338694
  Cofactors: a monovalent cation
  Function: Involved in the purine-salvage pathway (PubMed:35338694). Catalyzes the NADPH-dependent conversion of GMP to IMP (PubMed:35338694). Has no inosine-5'-monophosphate dehydrogenase (IMPDH) activity (PubMed:21081761).
  Evidence for the pathway: curator inference (PMID:35338694)

Sub-pathway: IMP from hypoxanthine
Step 1 of 1: Hypoxanthine-guanine phosphoribosyltransferase, gene hpt (Rv3624c), UniProt P9WHQ9, EC 2.4.2.8
  hypoxanthine + 5-phospho-alpha-D-ribose 1-diphosphate => IMP + diphosphate [RHEA:17973] PMID:19362594, PMID:25915781
  guanine + 5-phospho-alpha-D-ribose 1-diphosphate => GMP + diphosphate [RHEA:25424] PMID:19362594, PMID:25915781, PMID:28082125
  Cofactors: Mg(2+)
  Regulation: Competitively inhibited by acyclic nucleoside phosphonates (ANPs) with Ki values as low as 0.69 uM. Prodrugs of these compounds arrest the growth of a virulent strain of M.tuberculosis with MIC50 values as low as 4.5 uM and possess low cytotoxicity in mammalian cells (PubMed:25915781). Inhibited by pyrrolidine nucleoside bisphosphonates, which are also able to arrest the growth of virulent M.tuberculosis not only in its replicating phase but also in its latent phase, and to arrest the growth of M.tuberculosis in infected macrophages while having low cytotoxicity in mammalian cells (PubMed:30265958).
  Location: Cytoplasm
  Evidence for the pathway: curator inference (PMID:21366536, PMID:19362594)
